Automatic matches of the figure's words to Homo sapiens gene names (unchecked): SEMA3A, NRP1, RHOA, BRD4, WNT5A

Caption: Schematic representation of the interaction between the Rho/ROCK pathway and miRNAs in spinal cord injuries. Spinal cord injuries trigger multiple signaling pathways that upregulate the Rho/ROCK pathways in neurons, leading to neuron cell apoptosis and axon growth inhibition. MiRNAs inhibit these signaling pathways, resulting in reduced cell apoptosis and the promotion of axon regeneration. † miRNA involving oxidative stress. * miRNA involving cell apoptosis. Sema3A: Semaphorin-3A; NRP-1: neuropilin-1; BRD4: bromodomain-containing protein 4; WNT5A: Wnt family member 5A; ROCK: Rho-kinase.
Paper: Rho/ROCK Pathway and Noncoding RNAs: Implications in Ischemic Stroke and Spinal Cord Injury. Tetsu Kimura, et al. Int J Mol Sci. 2021 Nov;22(21):11573. PMC8584200, F3
Pathway figure: Rho/ROCK Pathway and Noncoding RNAs: Implications in Ischemic Stroke and Spinal Cord Injury
